Pathway figure: Proposed model of HMGB1 signal transduction pathway in cardiovascular diseases
Paper: High mobility group box 1: DAMPening the danger molecule in cardiovascular disease with exercise. Yu-Chieh Liao, et al. Cell Stress Chaperones. 2026 Mar;31(2). PMC12969104, F1
Text mining of the figure suggests these Homo sapiens genes: HMGB1, TLR4, CXCR4, CXCL12, MYD88
Text mining of the figure suggests these Mus musculus genes: Hmgb1, Tlr4, Cxcr4, Cxcl12, Myd88, Il1

Caption: Proposed model of HMGB1 signal transduction pathway in cardiovascular diseases. Extracellular dsHMGB1 binds to the membrane receptors TLR4 and RAGE expressed on cells such as monocytes, endothelial cells, and vascular smooth muscle cells. Binding of dsHMGB1 to TLR4 activates the MyD88-dependent pathway, leading to NF-κB activation, and involves interaction with MD-2 to form the HMGB1/TLR4/MD-2 complex. Similarly, dsHMGB1 engagement with RAGE triggers activation of MAPK pathways. These signaling pathways induce the production of pro-inflammatory cytokines (e.g., TNF-α, IL-1α, IL-1β, IL-6, and IFN-γ), thereby contributing to inflammatory heart disease. In contrast, the extracellular frHMGB1/CXCL12 complex binds to CXCR4 receptors, primarily expressed on mesenchymal stem cells and leukocytes, promoting inflammatory cell recruitment to damaged sites and facilitating tissue repair. CXCL12, C-X-C motif chemokine ligand 12; CXCR4, C-X-C motif chemokine receptor 4; dsHMGB1, disulfide high mobility group box 1; frHMGB1, fully reduced high mobility group box 1; IL-1α, interleukin-1α IL-1β, interleukin-1β IL-6, interleukin-6; IFN-γ, interferon-γ MAPK, mitogen-activated protein kinases; MD-2, myeloid differentiation factor 2; MyD88, Myeloid differentiation primary response 88; NF-κB, nuclear factor-κB; RAGE, receptor for advanced glycation end-products; TLR4, toll-like receptor 4; TNF-α, tumor necrosis factor-α
